ModelSEED model template for microbial. Each reaction is followed by the functional roles that bring it into a model.

H2O + Chitobiose => 2 N-Acetyl-D-glucosamine (rxn00016; conditional)
  requires: Beta-hexosaminidase (EC 3.2.1.52)
H2O + N-Acetyl-D-glucosamine <=> Acetate + GLUM (rxn00891; conditional)
  requires: N-acetylglucosamine deacetylase (EC 3.5.1.33)
Acetyl-CoA + GLUM <=> CoA + H+ + N-Acetyl-D-glucosamine (rxn00895; conditional)
ATP + N-Acetyl-D-glucosamine <=> ADP + H+ + N-Acetyl-D-glucosamine 6-phosphate (rxn00892; conditional)
  requires: predicted N-acetylglucosamine kinase, glucokinase-like (EC 2.7.1.59) OR novel N-acetylglucosamine kinase of eukaryotic type (EC 2.7.1.59)
H2O + N-Acetyl-D-glucosamine 6-phosphate <=> Acetate + D-Glucosamine phosphate (rxn01484; conditional)
  requires: N-acetylglucosamine-6-phosphate deacetylase (EC 3.5.1.25)
H2O + D-Glucosamine phosphate => NH3 + D-fructose-6-phosphate (rxn00552; conditional)
  requires: Glucosamine-6-phosphate deaminase (EC 3.5.99.6) OR Glucosamine-6-phosphate deaminase [isomerizing], alternative (EC 3.5.99.6)
L-Glutamine + D-fructose-6-phosphate <=> L-Glutamate + D-Glucosamine phosphate (rxn00555; conditional)
  requires: Glucosamine--fructose-6-phosphate aminotransferase [isomerizing] (EC 2.6.1.16)
Acetyl-CoA + D-Glucosamine phosphate => CoA + H+ + N-Acetyl-D-glucosamine 6-phosphate (rxn01483; conditional)
  requires: Glucosamine 6-phosphate N-acetyltransferase (EC 2.3.1.4)
N-Acetyl-D-glucosamine 6-phosphate <=> N-Acetyl-D-glucosamine1-phosphate (rxn01505; conditional)
  requires: Phosphoacetylglucosamine mutase (EC 5.4.2.3)
UTP + H+ + N-Acetyl-D-glucosamine1-phosphate <=> PPi + UDP-N-acetylglucosamine (rxn00293; conditional)
  requires: (Glucosamine-1-phosphate N-acetyltransferase (EC 2.3.1.157) AND N-acetylglucosamine-1-phosphate uridyltransferase (EC 2.7.7.23)) OR N-acetylglucosamine-1-phosphate uridyltransferase eukaryotic (EC 2.7.7.23)
H2O + UDP-N-acetylglucosamine => UDP + H+ + N-Acetyl-D-mannosamine (rxn00292; conditional)
  requires: UDP-N-acetylglucosamine 2-epimerase (EC 5.1.3.14)
H2O + Phosphoenolpyruvate + N-Acetyl-D-mannosamine => Phosphate + Neu5Ac (rxn01316; conditional)
  requires: N-acetylneuraminate synthase (EC 2.5.1.56)
CTP + Neu5Ac => PPi + CMP-N-acetylneuraminate (rxn00827; conditional)
  requires: N-Acetylneuraminate cytidylyltransferase (EC 2.7.7.43)
UDP-glucose <=> UDP-galactose (rxn00214; conditional)
  requires: UDP-glucose 4-epimerase (EC 5.1.3.2)
H2O + 2 NAD + UDP-galactose <=> 2 NADH + 3 H+ + UDPgalacturonate (rxn00354; gapfilling)
PPi + UDPgalacturonate <=> UTP + H+ + D-Galacturonate 1-phosphate (rxn01909; conditional)
UTP + H+ + D-Galactose 1-phosphate <=> PPi + UDP-galactose (rxn00355; conditional)
  requires: Galactose-1-phosphate uridylyltransferase (EC 2.7.7.10)
UDP-glucose + D-Galactose 1-phosphate <=> UDP-galactose + Glucose-1-phosphate (rxn00701; conditional)
  requires: UDP-glucose---hexose-1-phosphate uridylyltransferase (EC 2.7.7.12)
ATP + H+ + Glucose-1-phosphate <=> PPi + ADPglucose (rxn00695; conditional)
  requires: Glucose-1-phosphate adenylyltransferase (EC 2.7.7.27) AND Glycogen biosynthesis protein GlgD, glucose-1-phosphate adenylyltransferase family
UDP-glucose <=> H2O + UDP-4-oxo-6-deoxy-D-glucose (rxn00215; conditional)
ATP + Galactose <=> ADP + H+ + D-Galactose 1-phosphate (rxn00808; conditional)
  requires: Galactokinase (EC 2.7.1.6)
ATP + beta D-Galactose => ADP + H+ + D-Galactose 1-phosphate (rxn15120; gapfilling)
ATP + alpha-D-Galactose => ADP + H+ + D-Galactose 1-phosphate (rxn15121; conditional)
  requires: Hexokinase (EC 2.7.1.1) OR Galactokinase (EC 2.7.1.6)
ATP + D-Mannose <=> ADP + H+ + D-mannose-6-phosphate (rxn00975; conditional)
  requires: Fructokinase in mannoside utilization gene cluster (EC 2.7.1.4)
D-mannose-6-phosphate <=> D-Mannose1-phosphate (rxn01329; conditional)
  requires: Phosphomannomutase (EC 5.4.2.8)
GDP + H+ + D-Mannose1-phosphate <=> Phosphate + GDP-mannose (rxn00640; conditional)
  requires: Mannose-1-phosphate guanylyltransferase (GDP) (EC 2.7.7.22) OR mannose-1-phosphate guanylyltransferase (GDP) (EC 2.7.7.22)
H2O + 2 NAD + GDP-mannose <=> 2 NADH + 3 H+ + GDP-D-mannuronate (rxn00638; conditional)
  requires: GDP-mannose 6-dehydrogenase (EC 1.1.1.132)
H+ + UDPglucuronate <=> CO2 + UDP-xylose (rxn01007; conditional)
UTP + H+ + alpha-D-Xylose 1-phosphate <=> PPi + UDP-xylose (rxn01074; conditional)
UDP-L-arabinose <=> UDP-xylose (rxn01075; conditional)
UDPglucuronate <=> UDPgalacturonate (rxn01008; conditional)
H+ + UDPgalacturonate <=> CO2 + UDP-L-arabinose (rxn01910; conditional)
UTP + H+ + beta-L-Arabinose 1-phosphate <=> PPi + UDP-L-arabinose (rxn06306; conditional)
H+ + UDPglucuronate <=> CO2 + UDP-apiose (rxn01009; conditional)
UDPglucuronate <=> UDP-L-iduronate (rxn01010; conditional)
ATP + L-Arabinose <=> ADP + H+ + beta-L-Arabinose 1-phosphate (rxn01287; conditional)
ATP + beta-L-Arabinose => ADP + H+ + beta-L-Arabinose 1-phosphate (rxn15234; gapfilling)
ATP + alpha-L-Arabinose => ADP + H+ + beta-L-Arabinose 1-phosphate (rxn15235; conditional)
ATP + D-Galacturonate <=> ADP + H+ + D-Galacturonate 1-phosphate (rxn01455; conditional)
ATP + galacturonate => ADP + H+ + D-Galacturonate 1-phosphate (rxn15290; gapfilling)
D-Glucosamine1-phosphate <=> D-Glucosamine phosphate (rxn01485; conditional)
  requires: Phosphoglucosamine mutase (EC 5.4.2.10)
H2O + D-Glucosamine phosphate => NH3 + beta-D-Fructose 6-phosphate (rxn15061; gapfilling)
L-Glutamine + beta-D-Fructose 6-phosphate <=> L-Glutamate + D-Glucosamine phosphate (rxn15064; gapfilling)
L-Glutamate + UDP-L-Ara4O <=> 2-Oxoglutarate + UDP-L-Ara4N (rxn07474; conditional)
  requires: UDP-4-amino-4,6-dideoxy-N-acetyl-beta-L-altrosamine transaminase (EC 2.6.1.92)
2-Oxoglutarate + UDP-2-acetamido-4-amino-2,4,6-trideoxyglucose <=> L-Glutamate + UDP-2-acetamido-4-dehydro-2,6-dideoxyglucose (rxn03122; conditional)
2-Oxoglutarate + UDP-4-amino-4,6-dideoxy-N-acetyl-beta-L-altrosamine <=> L-Glutamate + UDP-2-acetamido-2,6-dideoxy-beta-L-arabino-hexos-4-ulose (rxn16666; conditional)
ATP + L-Fucose <=> ADP + H+ + L-Fucose 1-phosphate (rxn02262; conditional)
GTP + H+ + L-Fucose 1-phosphate <=> PPi + GDP-L-fucose (rxn01431; conditional)
NADP + GDP-L-fucose <=> NADPH + H+ + GDP-4-dehydro-D-rhamnose (rxn03962; conditional)
  requires: GDP-L-fucose synthetase (EC 1.1.1.271) OR GDP-L-fucose synthase (EC 1.1.1.271)
NAD + GDP-6-deoxy-D-talose <=> NADH + H+ + GDP-4-dehydro-D-rhamnose (rxn02437; conditional)
  requires: GDP-6-deoxy-D-talose 4-dehydrogenase (EC 1.1.1.135)
NAD + GDP-D-rhamnose <=> NADH + H+ + GDP-4-dehydro-D-rhamnose (rxn02438; conditional)
  requires: GDP-4-dehydro-D-rhamnose reductase (EC 1.1.1.187) OR GDP-4-dehydro-6-deoxy-D-mannose reductase (EC 1.1.1.281)
NADP + GDP-6-deoxy-D-talose <=> NADPH + H+ + GDP-4-dehydro-D-rhamnose (rxn02439; conditional)
  requires: GDP-6-deoxy-D-talose 4-dehydrogenase (EC 1.1.1.135)
NADP + GDP-D-rhamnose <=> NADPH + H+ + GDP-4-dehydro-D-rhamnose (rxn02440; conditional)
  requires: GDP-4-dehydro-D-rhamnose reductase (EC 1.1.1.187) OR GDP-4-dehydro-6-deoxy-D-mannose reductase (EC 1.1.1.281)
H2O + NAD + CDP-4-dehydro-3,6-dideoxy-D-glucose <=> NADH + H+ + CDP-4-dehydro-6-deoxy-D-glucose (rxn02432; conditional)
H2O + NADP + CDP-4-dehydro-3,6-dideoxy-D-glucose <=> NADPH + H+ + CDP-4-dehydro-6-deoxy-D-glucose (rxn02433; conditional)
NADPH + H+ + CDP-4-dehydro-3,6-dideoxy-D-glucose <=> NADP + CDPparatose (rxn02974; gapfilling)
CDPparatose <=> CDPtyvelose (rxn02975; conditional)
Acetyl-CoA + D-Glucosamine1-phosphate => CoA + H+ + N-Acetyl-D-glucosamine1-phosphate (rxn03638; conditional)
  requires: Glucosamine-1-phosphate N-acetyltransferase (EC 2.3.1.157) AND N-acetylglucosamine-1-phosphate uridyltransferase (EC 2.7.7.23)
UDP-glucose + Sulfite <=> H2O + UDP-6-sulfoquinovose (rxn04027; conditional)
  requires: UDP-sulfoquinovose synthase (EC 3.13.1.1)
D-Mannose + Protein N-pros-phosphohistidine <=> D-mannose-6-phosphate + Protein histidine (rxn06201; conditional)
D-mannose-6-phosphate <=> beta-D-Fructose 6-phosphate (rxn15270; conditional)
  requires: Mannose-6-phosphate isomerase (EC 5.3.1.8)
ATP + beta-D-Fructose => ADP + H+ + beta-D-Fructose 6-phosphate (rxn15435; conditional)
alpha-D-Glucose 6-phosphate <=> beta-D-Fructose 6-phosphate (rxn15364; conditional)
D-Glucose + Protein N-pros-phosphohistidine <=> D-glucose-6-phosphate + Protein histidine (rxn06231; conditional)
Glucose-1-phosphate <=> D-glucose-6-phosphate (rxn00704; conditional)
  requires: Phosphoglucomutase (EC 5.4.2.2)
NAD + UDPglucuronate <=> NADH + CO2 + UDP-L-Ara4O (rxn07473; conditional)
  requires: UDP-glucuronic acid dehydrogenase (UDP-4-keto-hexauronic acid decarboxylating) (EC 1.1.1.305)
H2O + MurNAc 6-phosphate <=> D-Lactate + N-Acetyl-D-glucosamine 6-phosphate (rxn08044; conditional)
N-Acetyl-D-glucosamine 6-phosphate <=> N-Acetylmannosamine 6-phosphate (rxn01506; conditional)
  requires: N-acetylmannosamine-6-phosphate 2-epimerase (EC 5.1.3.9)
Phosphate + N-Acetylneuraminate 9-phosphate <=> H2O + Phosphoenolpyruvate + N-Acetylmannosamine 6-phosphate (rxn03064; conditional)
H2O + N-Acetylneuraminate 9-phosphate <=> Phosphate + Neu5Ac (rxn01317; conditional)
Neu5Ac <=> Pyruvate + N-Acetyl-D-mannosamine (rxn01322; conditional)
  requires: N-acetylneuraminate lyase (EC 4.1.3.3)
ATP + N-Acetyl-D-mannosamine <=> ADP + H+ + N-Acetylmannosamine 6-phosphate (rxn01951; conditional)
  requires: N-acetylmannosamine kinase (EC 2.7.1.60)
NADPH + H+ + CDP-4-dehydro-3,6-dideoxy-D-glucose <=> NADP + CDP-abequose (rxn13999; conditional)
NADH + H+ + CDP-4-dehydro-3,6-dideoxy-D-glucose epimer <=> NAD + CDP-ascarylose (rxn14262; gapfilling)
NADPH + H+ + CDP-4-dehydro-3,6-dideoxy-D-glucose epimer <=> NADP + CDP-ascarylose (rxn14378; gapfilling)
H2O + Chitobiose => 2 N-Acetyl-beta-D-glucosamine (rxn15005; gapfilling)
H2O + N-Acetyl-beta-D-glucosamine <=> Acetate + beta-D-Glucosamine (rxn15154; gapfilling)
Acetyl-CoA + beta-D-Glucosamine => CoA + H+ + N-Acetyl-beta-D-glucosamine (rxn15158; gapfilling)
ATP + N-Acetyl-beta-D-glucosamine => ADP + H+ + N-Acetyl-D-glucosamine 6-phosphate (rxn15155; gapfilling)
N-Acetyl-D-glucosamine 6-phosphate <=> N-Acetyl-alpha-D-glucosamine 1-phosphate (rxn33502; gapfilling)
UTP + H+ + N-Acetyl-alpha-D-glucosamine 1-phosphate <=> PPi + UDP-N-acetylglucosamine (rxn28025; gapfilling)
UDP-N-acetylglucosamine <=> UDP-N-acetyl-D-galactosamine (rxn00295; conditional)
  requires: UDP-N-acetylglucosamine 4-epimerase (EC 5.1.3.7) OR UDP-glucose 4-epimerase (EC 5.1.3.2)
H2O + 2 NAD + UDP-N-acetyl-D-galactosamine <=> 2 NADH + 3 H+ + UDP-N-acetyl-D-galactosaminuronic acid (rxn04703; gapfilling)
UDP-N-acetyl-D-glucosaminouronate <=> UDP-N-acetyl-D-galactosaminuronic acid (rxn14342; conditional)
H2O => N-Acetyl-beta-D-glucosamine (rxn15160; gapfilling)
N-Acetyl-beta-D-glucosamine <=> N-Acetyl-D-mannosamine (rxn15161; gapfilling)
H2O + Phosphoenolpyruvate + N-Acetyl-D-mannosamine => Phosphate + N-Acetyl-alpha-neuraminate (rxn15254; gapfilling)
CTP + N-Acetyl-alpha-neuraminate => PPi + CMP-N-acetylneuraminate (rxn15145; gapfilling)
ATP + alpha-D-Mannose => ADP + H+ + D-mannose-6-phosphate (rxn15173; conditional)
  requires: Hexokinase (EC 2.7.1.1)
ATP + beta-D-Mannose => ADP + H+ + D-mannose-6-phosphate (rxn15174; gapfilling)
H2O => alpha-D-Xylose (rxn15193; gapfilling)
H2O => beta-D-Xylose (rxn15194; gapfilling)
H2O => beta-L-Arabinose (rxn15246; gapfilling)
H2O => alpha-L-Arabinose (rxn15247; gapfilling)
ATP + alpha-D-Glucose => ADP + H+ + alpha-D-Glucose 6-phosphate (rxn15249; conditional)
  requires: Hexokinase (EC 2.7.1.1)
Glucose-1-phosphate <=> alpha-D-Glucose 6-phosphate (rxn20583; gapfilling)
H2O => beta-D-Glucosamine (rxn15289; gapfilling)
ATP + beta-D-Glucosamine => ADP + H+ + D-Glucosamine phosphate (rxn15284; gapfilling)
ATP + GLUM <=> ADP + H+ + D-Glucosamine phosphate (rxn01439; conditional)
alpha-D-Glucose => alpha-D-Glucose 6-phosphate (rxn15314; conditional)
Protein N-pros-phosphohistidine + alpha-D-Mannose => D-mannose-6-phosphate + Protein histidine (rxn15350; gapfilling)
beta-D-Mannose + Protein N-pros-phosphohistidine => D-mannose-6-phosphate + Protein histidine (rxn15351; gapfilling)
Protein N-pros-phosphohistidine + alpha-D-Glucose => Protein histidine + alpha-D-Glucose 6-phosphate (rxn15363; gapfilling)
N-Acetylmuramate + Protein N-pros-phosphohistidine => Protein histidine + N-Acetyl-beta-muramate 6-phosphate (rxn15746; gapfilling)
H2O + N-Acetyl-beta-muramate 6-phosphate => D-Lactate + N-Acetyl-D-glucosamine 6-phosphate (rxn15745; gapfilling)
L-Fucose + Protein N-pros-phosphohistidine => L-Fucose 1-phosphate + Protein histidine (rxn15825; conditional)
UDP-2,3-diacetamido-2,3-dideoxy-alpha-D-glucuronate <=> UDP-2,3-diacetamido-2,3-dideoxy-alpha-D-mannuronate (rxn16442; conditional)
Acetyl-CoA + UDP-4-amino-4,6-dideoxy-N-acetyl-beta-L-altrosamine => CoA + H+ + UDP-2,4-bis(acetamido)-2,4,6-trideoxy-beta-L-altropyranose (rxn16683; conditional)
H2O + UDP-2,4-bis(acetamido)-2,4,6-trideoxy-beta-L-altropyranose => UDP + H+ + 2,4-Bis(acetamido)-2,4,6-trideoxy-beta-L-altropyranose (rxn16675; conditional)
H2O + Phosphoenolpyruvate + 2,4-Bis(acetamido)-2,4,6-trideoxy-beta-L-altropyranose => Phosphate + Pseudaminic acid (rxn16682; gapfilling)
CTP + Pseudaminic acid => PPi + CMP-pseudaminic acid (rxn16684; conditional)
H2O + Phosphoenolpyruvate + 2,4-diacetamido-2,4,6-trideoxy-D-mannopyranose => Phosphate + 5,7-diacetamido-3,5,7,9-tetradeoxy-D-glycero-D-galacto-nonulopyranosonic acid (rxn22647; gapfilling)
CTP + 5,7-diacetamido-3,5,7,9-tetradeoxy-D-glycero-D-galacto-nonulopyranosonic acid => PPi + CMP-legionaminate (rxn22648; gapfilling)
Acetyl-CoA + D-Glucosamine1-phosphate => CoA + H+ + N-Acetyl-alpha-D-glucosamine 1-phosphate (rxn33581; gapfilling)
UDP-N-acetylglucosamine <=> UDP-N-acetyl-D-mannosamine (rxn00297; conditional)
  requires: UDP-N-acetylglucosamine 2-epimerase (EC 5.1.3.14)
UDP + H+ + N-Acetyl-D-mannosamine <=> H2O + UDP-N-acetyl-D-mannosamine (rxn01953; conditional)
H2O + Phosphoenolpyruvate + N-Acetyl-D-mannosamine => Phosphate + N-Acetyl-beta-neuraminate (rxn15255; gapfilling)
CTP + N-Acetyl-beta-neuraminate => PPi + CMP-N-acetylneuraminate (rxn15146; gapfilling)
H2O + 2 NAD + UDP-N-acetylglucosamine <=> 2 NADH + 3 H+ + UDP-N-acetyl-D-glucosaminouronate (rxn00298; conditional)
  requires: UDP-N-acetylglucosamine 6-dehydrogenase (EC 1.1.1.136)
UDP-N-acetylglucosamine + Phosphoenolpyruvate <=> Phosphate + UDP-N-acetylglucosamine enolpyruvate (rxn00461; conditional)
  requires: UDP-N-acetylglucosamine 1-carboxyvinyltransferase (EC 2.5.1.7)
NAD + UDP-MurNAc <=> NADH + H+ + UDP-N-acetylglucosamine enolpyruvate (rxn02284; conditional)
  requires: UDP-N-acetylmuramate dehydrogenase (EC 1.1.1.158)
GTP + H+ + D-Mannose1-phosphate <=> PPi + GDP-mannose (rxn00641; conditional)
  requires: Mannose-1-phosphate guanylyltransferase (EC 2.7.7.13 ) OR mannose-1-phosphate guanylyltransferase (EC 2.7.7.13)
GDP-mannose => H2O + GDP-4-dehydro-D-rhamnose (rxn00642; conditional)
  requires: GDP-mannose 4,6-dehydratase (EC 4.2.1.47)
GTP + H+ + Glucose-1-phosphate <=> PPi + GDP-glucose (rxn00700; conditional)
CTP + H+ + Glucose-1-phosphate <=> PPi + CDP-glucose (rxn00702; conditional)
  requires: Glucose-1-phosphate cytidylyltransferase (EC 2.7.7.33)
CDP-glucose => H2O + CDP-4-dehydro-6-deoxy-D-glucose (rxn01750; conditional)
  requires: Similar to CDP-glucose 4,6-dehydratase (EC 4.2.1.45)
N-Acetyl-D-glucosamine <=> N-Acetyl-D-mannosamine (rxn00897; conditional)
  requires: N-acylglucosamine 2-epimerase (EC 5.1.3.8)
N-Acetyl-alpha-neuraminate <=> Pyruvate + N-Acetyl-D-mannosamine (rxn15266; gapfilling)
N-Acetyl-beta-neuraminate <=> Pyruvate + N-Acetyl-D-mannosamine (rxn15267; gapfilling)
NADP + UDP-MurNAc <=> NADPH + H+ + UDP-N-acetylglucosamine enolpyruvate (rxn02285; conditional)
  requires: UDP-N-acetylenolpyruvoylglucosamine reductase (EC 1.1.1.158) OR UDP-N-acetylmuramate dehydrogenase (EC 1.1.1.158)
H2O + 2 NAD + UDP-N-acetyl-D-mannosamine <=> 2 NADH + 3 H+ + UDP-N-acetyl-D-mannosaminouronate (rxn02377; conditional)
  requires: UDP-N-acetyl-D-mannosamine dehydrogenase (EC 1.1.1.-)
CTP + NeuNGc <=> PPi + CMP-NeuNGc (rxn02943; conditional)
GLUM + Protein N-pros-phosphohistidine <=> D-Glucosamine phosphate + Protein histidine (rxn06202; conditional)
N-Acetyl-D-glucosamine + Protein N-pros-phosphohistidine <=> N-Acetyl-D-glucosamine 6-phosphate + Protein histidine (rxn06883; conditional)
10-Formyltetrahydrofolate + UDP-L-Ara4N <=> H+ + Tetrahydrofolate + UDP-L-Ara4FN (rxn07475; conditional)
Undecaprenylphosphate + UDP-L-Ara4FN <=> UDP + Undecaprenyl phosphate alpha-L-Ara4FN (rxn07476; conditional)
UDP-L-Ara4FN + di-trans,poly-cis-Undecaprenyl phosphate <=> UDP + Undecaprenyl phosphate alpha-L-Ara4FN (rxn26064; gapfilling)
O2 + 2 H+ + 2 Ferrocytochrome b5 + N-Acetyl-alpha-neuraminate <=> H2O + NeuNGc + 2 Ferricytochrome b5 (rxn15252; gapfilling)
O2 + 2 H+ + 2 Ferrocytochrome b5 + N-Acetyl-beta-neuraminate <=> H2O + NeuNGc + 2 Ferricytochrome b5 (rxn15253; gapfilling)
H2O + N-Acetylneuraminate 9-phosphate <=> Phosphate + N-Acetyl-alpha-neuraminate (rxn15256; gapfilling)
H2O + N-Acetylneuraminate 9-phosphate <=> Phosphate + N-Acetyl-beta-neuraminate (rxn15257; gapfilling)
beta-D-Glucosamine + Protein N-pros-phosphohistidine => D-Glucosamine phosphate + Protein histidine (rxn15352; gapfilling)
N-Acetyl-beta-D-glucosamine + Protein N-pros-phosphohistidine => N-Acetyl-D-glucosamine 6-phosphate + Protein histidine (rxn15535; gapfilling)
UDP-N-acetylglucosamine => H2O + UDP-2-acetamido-2,6-dideoxy-beta-L-arabino-hexos-4-ulose (rxn16543; conditional)
UDP-N-acetylglucosamine => H2O + UDP-2-acetamido-4-dehydro-2,6-dideoxyglucose (rxn23510; gapfilling)

Name of this pathway: Amino sugar and nucleotide sugar metabolism